Pathway: D-alanine biosynthesis
Organism: Streptococcus pneumoniae (strain P1031)

Class: Amino-acid biosynthesis

Sub-pathway: D-alanine from L-alanine
Step 1 of 1: Alanine racemase, gene alr (SPP_1714), UniProt C1CM34, EC 5.1.1.1
  L-alanine = D-alanine [RHEA:20249]
  Cofactors: pyridoxal 5'-phosphate
  Evidence for the pathway: by sequence model
